A KEGG ortholog group

[Reactions catalysed]
Urdamycinone B + dTDP-beta-L-rhodinose <=> 100-1 + dTDP (R06659)
104-2 + dTDP-beta-L-rhodinose + dTDP-D-olivose <=> 124-1 + 2 dTDP (R06662)
Urdamycinone F + 2 dTDP-beta-L-rhodinose + dTDP-D-olivose <=> Urdamycin F + 3 dTDP (R06664)
100-2 + dTDP-beta-L-rhodinose <=> Urdamycin G + dTDP (R06667)

[Pathways]
Biosynthesis of type II polyketide products (map01057)
Biosynthesis of secondary metabolites (map01110)

Name of this ortholog: glycosyltransferase
KEGG ortholog K15938
Symbol: urdGT1c

[Cross-references]
CAZy: GT1

[References]
Trefzer A et al. Function of glycosyltransferase genes involved in urdamycin A biosynthesis. Chem Biol 7:133-42 (2000) doi:10.1016/S1074-5521(00)00079-X
Hoffmeister D et al. Two sequence elements of glycosyltransferases involved in urdamycin biosynthesis are responsible for substrate specificity and enzymatic activity. Chem Biol 8:557-67 (2001) doi:10.1016/S1074-5521(01)00039-4
